 (BioModels MODEL2408040001): Glutamate Metabolism
Organism: an unnamed organism
6 reactions and 9 genes.

- H+ + L-Glutamate -> CO2 + 4-Aminobutanoate in the cytoplasm. Glutamate Decarboxylase (EC 4.1.1.15), encoded by SCO3416.
- H2O + NAD+ + L-Glutamate -> H+ + NADH + Ammonium + 2-Oxoglutarate in the cytoplasm. glutamate dehydrogenase (NAD, irreversible) (EC 1.4.1.4), encoded by SCO2999.
- NADPH + H+ + Ammonium + 2-Oxoglutarate -> NADP+ + H2O + L-Glutamate in the cytoplasm. glutamate dehydrogenase (NADP, irreversible) (EC 1.4.1.4), encoded by SCO4683.
- Ammonium + L-Glutamate + ATP -> H+ + L-Glutamine + ADP + Phosphate in the cytoplasm. glutamine synthetase (EC 6.3.1.2), encoded by SCO2198 or SCO2210.
- H2O + L-Glutamine -> Ammonium + L-Glutamate in the cytoplasm. glutaminase (EC 3.5.1.2), encoded by SCO7049.
- H+ + NADH + 2-Oxoglutarate + L-Glutamine -> NAD+ + 2 L-Glutamate in the cytoplasm. glutamate synthase (NADH2) (EC 1.4.1.14), encoded by SCO1977 or (SCO2025 and SCO2026).

Genes: SCO3416, SCO2999, SCO4683, SCO7049, SCO2198, SCO2210, SCO1977, SCO2025, SCO2026